Carbohydrate biosynthesis in Botrytis cinerea (strain B05.10) (Noble rot fungus) (Botryotinia fuckeliana)

Class: Carbohydrate biosynthesis

Member: Alpha,alpha-trehalose-phosphate synthase [UDP-forming], gene TPS1, UniProt A0A384JAD8, EC 2.4.1.15
  D-glucose 6-phosphate + UDP-alpha-D-glucose = alpha,alpha-trehalose 6-phosphate + UDP + H(+) [RHEA:18889] PMID:16946258
  Evidence for the pathway: curator inference
